Automatic matches of the figure's words to Homo sapiens gene names (unchecked): MAFK, CD14, LAT, PIR

Caption: Transcriptional coverage of penguin transcripts on the vertebrate Janus kinase/signal transducers and activators of transcription (JAK-STAT) (#04630) (A) and vertebrate Toll-like receptor (TLR) signaling pathway (#04620) (B). Matched homologues of each penguin are highlighted in different colors.
Paper: Blood transcriptome resources of chinstrap (Pygoscelis antarcticus) and gentoo (Pygoscelis papua) penguins from the South Shetland Islands, Antarctica. Bo-Mi Kim, et al. Genomics Inform. 2019 Mar;17(1):e5. PMC6459169, Fig. 4
Pathway figure: Transcriptional coverage of penguin transcripts on the vertebrate Janus kinase/signal transducers and activators of transcription (JAK-STAT) (#04630) (A) and vertebrate Toll-like receptor (TLR) signaling pathway (#04620) (B)
